# SEA complex
Organism: Saccharomyces cerevisiae S288C
Complex Portal accession: CPX-3231
Also called: Seh1-associated complex
Assembly: Heterododecamer

Vacuole associated growth regulator that acts as a GTPase-activating protein (GAP) for GTR1 (Q00582), a Rag GTPase that relays nutrient status to the Target of Rapamycin Complex 1 (CPX-1715, CPX-1716) One end of the SEA complex is made of the IML1/NPR2/NPR3 trimer (SEACIT), involved in inhibition of TORC1 signaling, while the other end, composed of RTC1/MTC5/SEA4/SEH1/SecEC13 (SEACAT), is involved in the activation of TORC1 signaling by acting as a scaffold for the binding of TORC1 regulators. The complex thus regulates TORC1 signaling and is involved in maintaining vacuolar integrity, regulating autophagy in response to nitrogen starvation. A putative GEF activity was suggested for NPR2 and NPR3.

Properties: The complex is about 1 MDa as determined by sedimentation. The abundance, based on abundance of its components - is 2-600 per cell. SEA has a modular structure in which a COPII-like cage corresponding to SEACAT binds two flexible wings, which correspond to SEACIT. The wings are tethered to the core via MTC5, which forms part of both modules. and are essential for recruitment of the SEA complex to the vacuole, primarily via the EGO complex (CPX-3172).

Gene Ontology: Seh1-associated complex (GO:0035859); regulation of TORC1 signaling (GO:1903432); vacuolar membrane (GO:0005774)

Components:
- SEA4 (SEH-associated protein 4, UniProt P38164), 3 copies
- NPR3 (Nitrogen permease regulator 3, UniProt P38742), 1 copy
- NPR2 (Nitrogen permease regulator 2, UniProt P39923), 1 copy
- IML1 (Vacuolar membrane-associated protein IML1, UniProt P47170), 1 copy
- SEH1 (Nucleoporin SEH1, UniProt P53011), 3 copies
- MTC5 (Maintenance of telomere capping protein 5, UniProt Q03897), 1 copy
- SEC13 (Protein transport protein SEC13, UniProt Q04491), 1 copy
- RTC1 (Restriction of telomere capping protein 1, UniProt Q08281), 1 copy

PDB structures: 8ADL, 8AE6
EMDB maps: EMD-15364, EMD-15381, EMD-15373, EMD-15374
Evidence: physical interaction evidence used in manual assertion (ECO:0000353); intact:EBI-9820948
References: PMID 36289347, PMID 23974112, PMID 25073740, PMID 21454883